Reaction: H(+) (MNXM1) + N(6)-(3-O-phospho-D-psicosyl)-L-lysine residue (MNXM21333) + ADP (MNXM40333) = N(6)-(D-psicosyl)-L-lysine residue (MNXM21339) + ATP (MNXM3)
Mass and charge balanced.

The same reaction in each source database:
- MetaCyc: a [protein]-N6-D-psicosyl-L-lysine + ATP => a [protein]-N6-(O3)-phospho-D-psicosyl-L-lysine + ADP + H+
- ModelSEED: ATP + Protein-psicosamines = ADP + H+ + Protein-phospho-psicosamines

Names: RXN-12004.c
EC numbers: 2.7.1; 2.7.1.-
Source identifiers: MetaCyc RXN-12004, ModelSEED rxn22306
MetaNetX MNXR117282
